# TNF inhibitor
KEGG drug group DG01936

[Class]
  Anti-inflammatory
  DG01985  Disease modifying anti-rheumatic drug (DMARD)

[Members]
  D00742  Etanercept (USAN/INN); Etanercept (genetical recombination) (JAN); Etanercept (genetical recombination) [Etanercept biosimilar 1] (JAN); Etanercept (genetical recombination) [Etanercept biosimilar 2] (JAN)  <JP/US>
  D02598  Infliximab (USAN/INN); Infliximab (genetical recombination) (JAN); Infliximab (genetical recombination) [Infliximab biosimilar 1] (JAN); Infliximab (genetical recombination) [Infliximab biosimilar 2] (JAN); Infliximab (genetical recombination) [Infliximab biosimilar 3] (JAN)  <JP/US>
  D07436  Afelimomab (INN)
  D02597  Adalimumab (USAN/INN); Adalimumab (genetical recombination) (JAN); Adalimumab (genetical recombination) [Adalimumab biosimilar 1] (JAN); Adalimumab (genetical recombination) [Adalimumab biosimilar 2] (JAN); Adalimumab (genetical recombination) [Adalimumab biosimilar 3] (JAN); Adalimumab (genetical recombination) [Adalimumab biosimilar 4] (JAN)  <JP/US>
  D03441  Certolizumab pegol (USAN/INN); Certolizumab pegol (genetical recombination) (JAN)  <JP/US>
  D04358  Golimumab (USAN/INN); Golimumab (genetical recombination) (JAN); Golimumab (genetical recombination) [Golimumab biosimilar 1] (JAN)  <JP/US>
  Lenalidomide
  D04687  Lenalidomide (JAN/USAN/INN)  <JP/US>
  D09813  Lenalidomide hydrate (JAN)  <JP>
  D09944  Ozoralizumab (USAN); Ozoralizumab (genetical recombination) (JAN)  <JP>
  D04690  Lenercept (USAN/INN)
  D05146  Nerelimomab (USAN/INN)
  D05263  Onercept (USAN/INN)
  D05393  Pegsunercept (USAN)
  D10187  Pateclizumab (USAN)
  D10320  Placulumab (USAN/INN)

[Comment]
  ATC code: L04AB
